Reaction: (-)-bursehernin (MNXM148982) + [Reduced NADPH---hemoprotein reductase] (MNXM728239) + O2 (MNXM735438) = (-)-5'-demethylyatein (MNXM162440) + [Oxidized NADPH---hemoprotein reductase] (MNXM729103) + H2O (WATER)
Not balanced or not checked.
Compounds:
- (-)-bursehernin (MNXM148982; chebi:90893), C21H22O6, charge 0, SMILES COC1=CC=C(C[C@H]2C(=O)OC[C@@H]2CC2=CC=C3OCOC3=C2)C=C1OC
- [Reduced NADPH---hemoprotein reductase] (MNXM728239; keggC:C03024)
- O2 (MNXM735438; chebi:15379), O2, charge 0, SMILES O=O
- (-)-5'-demethylyatein (MNXM162440; chebi:90894), C21H22O7, charge 0, SMILES COC1=CC(C[C@H]2C(=O)OC[C@@H]2CC2=CC=C3OCOC3=C2)=CC(O)=C1OC
- [Oxidized NADPH---hemoprotein reductase] (MNXM729103; keggC:C03161)
- H2O (WATER; mnx:WATER), H2O, charge 0, SMILES [H]O[H]

The same reaction in each source database:
- KEGG: Bursehernin + [Reduced NADPH---hemoprotein reductase] + Oxygen <=> (-)-5'-Demethylyatein + [Oxidized NADPH---hemoprotein reductase] + H2O

Names: (-)-bursehernin,[reduced NADPH---hemoprotein reductase]:oxygen oxidoreductase (5'-hydroxylating); bursehernin 5'-monooxygenase
EC numbers: 1.14.14.131 (bursehernin 5'-monooxygenase)
Source identifiers: KEGG R11211
MetaNetX MNXR151027
